# ABF1 regulon (part 3 of 3)

Organism: Arabidopsis thaliana
Source: PlantRegMap

- HDA05 (AT5G61060), histone deacetylase 5: ChIP-seq (seedling)
- HDA18 (AT5G61070), histone deacetylase of the RPD3/HDA1 superfamily 18: ChIP-seq (seedling)
- AT5G61220, LYR family of Fe/S cluster biogenesis protein: ChIP-seq (seedling)
- CNX1 (AT5G61790), calnexin 1: ChIP-seq (seedling)
- ML1 (AT5G61960), MEI2-like protein 1: ChIP-seq (seedling)
- AT5G62560, RING/U-box superfamily protein with ARM repeat domain-containing protein: ChIP-seq (seedling)
- AT5G62800, Protein with RING/U-box and TRAF-like domain: ChIP-seq (seedling)
- AT5G62820, Uncharacterized protein family (UPF0497): ChIP-seq (seedling)
- AT5G62865, uncharacterized protein: ChIP-seq (seedling)
- XYP1 (AT5G64080), Bifunctional inhibitor/lipid-transfer protein/seed storage 2S albumin superfamily protein: ChIP-seq (seedling)
- EXL2 (AT5G64260), EXORDIUM like 2: ChIP-seq (seedling)
- OPT4 (AT5G64410), oligopeptide transporter 4: ChIP-seq (seedling)
- PROPEP2 (AT5G64890), elicitor peptide 2 precursor: ChIP-seq (seedling)
- ACX2 (AT5G65110), acyl-CoA oxidase 2: ChIP-seq (seedling)
- AT5G65120, DNA-directed RNA polymerase subunit beta: ChIP-seq (seedling)
- AT5G65220, Ribosomal L29 family protein: ChIP-seq (seedling)
- AT5G65260, RNA-binding (RRM/RBD/RNP motifs) family protein: ChIP-seq (seedling)
- RABA4a (AT5G65270), RAB GTPase homolog A4A: ChIP-seq (seedling)
- AT5G65850, F-box and associated interaction domains-containing protein: ChIP-seq (seedling)
- CHY1 (AT5G65940), beta-hydroxyisobutyryl-CoA hydrolase 1: ChIP-seq (seedling)
- AT5G66050, Wound-responsive family protein: ChIP-seq (seedling)
- AT5G66070, RING/U-box superfamily protein: ChIP-seq (seedling)
- AT5G66120, 3-dehydroquinate synthase: ChIP-seq (seedling)
- ATRAD17 (AT5G66130), RADIATION SENSITIVE 17: ChIP-seq (seedling)
- SDH1-1 (AT5G66760), succinate dehydrogenase 1-1: ChIP-seq (seedling)
- ALC (AT5G67110), basic helix-loop-helix (bHLH) DNA-binding superfamily protein: ChIP-seq (seedling)
- IRX14-L (AT5G67230), Nucleotide-diphospho-sugar transferases superfamily protein: ChIP-seq (seedling)
- AT5G67490, succinate dehydrogenase assembly factor: ChIP-seq (seedling)
- AT3G08630, alphavirus core family protein (DUF3411): ChIP-seq (seedling), FunTFBS, motif
- CYP81D11 (AT3G28740), Cytochrome P450 superfamily protein: ChIP-seq (seedling), FunTFBS, motif
- DREB1A (AT4G25480), dehydration response element B1A: ChIP-seq (seedling), FunTFBS, motif
- LEA4-5 (AT5G06760), Late Embryogenesis Abundant 4-5: ChIP-seq (seedling), FunTFBS, motif
- GEX2 (AT5G49150), gamete expressed 2: ChIP-seq (seedling), FunTFBS, motif
- AT1G53163, membrane-associated kinase regulator: ChIP-seq (seedling), FunTFBS, motif, motif_CE
- AT1G71350, eukaryotic translation initiation factor SUI1 family protein: ChIP-seq (seedling), FunTFBS, motif, motif_CE
- AT2G19400, AGC (cAMP-dependent, cGMP-dependent and protein kinase C) kinase family protein: ChIP-seq (seedling), FunTFBS, motif, motif_CE
- FER2 (AT3G11050), ferritin 2: ChIP-seq (seedling), FunTFBS, motif, motif_CE
- IAA7 (AT3G23050), indole-3-acetic acid 7: ChIP-seq (seedling), FunTFBS, motif, motif_CE
- AT4G09750, NAD(P)-binding Rossmann-fold superfamily protein: ChIP-seq (seedling), FunTFBS, motif, motif_CE
- PSBP-1 (AT1G06680), photosystem II subunit P-1: ChIP-seq (seedling), FunTFBS, motif, motif_CE, motif_DGF (seed coat)
- AT1G08170, Histone superfamily protein: ChIP-seq (seedling), FunTFBS, motif, motif_CE, motif_DGF (seed coat)
- AT1G70950, TPX2 (targeting protein for Xklp2) protein family: ChIP-seq (seedling), FunTFBS, motif, motif_CE, motif_DGF (seed coat)
- RHA2B (AT2G01150), RING-H2 finger protein 2B: ChIP-seq (seedling), FunTFBS, motif, motif_CE, motif_DGF (seed coat)
- CALS5 (AT2G13680), callose synthase 5: ChIP-seq (seedling), FunTFBS, motif, motif_CE, motif_DGF (seed coat)
- AT2G20835, uncharacterized protein: ChIP-seq (seedling), FunTFBS, motif, motif_CE, motif_DGF (seed coat)
- PSBW (AT2G30570), photosystem II reaction center W: ChIP-seq (seedling), FunTFBS, motif, motif_CE, motif_DGF (seed coat)
- PSBP-2 (AT2G30790), photosystem II subunit P-2: ChIP-seq (seedling), FunTFBS, motif, motif_CE, motif_DGF (seed coat)
- AT2G34450, HMG-box (high mobility group) DNA-binding family protein: ChIP-seq (seedling), FunTFBS, motif, motif_CE, motif_DGF (seed coat)
- MCM8 (AT3G09660), minichromosome maintenance 8: ChIP-seq (seedling), FunTFBS, motif, motif_CE, motif_DGF (seed coat)
- PSAE-1 (AT4G28750), Photosystem I reaction centre subunit IV / PsaE protein: ChIP-seq (seedling), FunTFBS, motif, motif_CE, motif_DGF (seed coat)
- CAP1 (AT4G34490), cyclase associated protein 1: ChIP-seq (seedling), FunTFBS, motif, motif_CE, motif_DGF (seed coat)
- AT5G03795, Exostosin family protein: ChIP-seq (seedling), FunTFBS, motif, motif_CE, motif_DGF (seed coat)
- NOL (AT5G04900), NYC1-like protein: ChIP-seq (seedling), FunTFBS, motif, motif_CE, motif_DGF (seed coat)
- FMO (AT1G12200), Flavin-binding monooxygenase family protein: ChIP-seq (seedling), FunTFBS, motif, motif_CE, motif_DGF (seedling)
- AT1G14345, NAD(P)-linked oxidoreductase superfamily protein: ChIP-seq (seedling), FunTFBS, motif, motif_CE, motif_DGF (seedling)
- AT1G19140, ubiquinone biosynthesis COQ9-like protein: ChIP-seq (seedling), FunTFBS, motif, motif_CE, motif_DGF (seedling)
- IRX9-L (AT1G27600), Nucleotide-diphospho-sugar transferases superfamily protein: ChIP-seq (seedling), FunTFBS, motif, motif_CE, motif_DGF (seedling)
- PER1 (AT1G48130), 1-cysteine peroxiredoxin 1: ChIP-seq (seedling), FunTFBS, motif, motif_CE, motif_DGF (seedling)
- AT1G48953, uncharacterized protein: ChIP-seq (seedling), FunTFBS, motif, motif_CE, motif_DGF (seedling)
- PSAH2 (AT1G52230), photosystem I subunit H2: ChIP-seq (seedling), FunTFBS, motif, motif_CE, motif_DGF (seedling)
- AT1G54200, DNA mismatch repair Msh6-like protein: ChIP-seq (seedling), FunTFBS, motif, motif_CE, motif_DGF (seedling)
- AT1G66890, 50S ribosomal-like protein: ChIP-seq (seedling), FunTFBS, motif, motif_CE, motif_DGF (seedling)
- NAC032 (AT1G77450), NAC domain containing protein 32: ChIP-seq (seedling), FunTFBS, motif, motif_CE, motif_DGF (seedling)
- PIN4 (AT2G01420), Auxin efflux carrier family protein: ChIP-seq (seedling), FunTFBS, motif, motif_CE, motif_DGF (seedling)
- AT2G33250, uncharacterized protein: ChIP-seq (seedling), FunTFBS, motif, motif_CE, motif_DGF (seedling)
- AT2G38905, Low temperature and salt responsive protein family: ChIP-seq (seedling), FunTFBS, motif, motif_CE, motif_DGF (seedling)
- AT3G03680, C2 calcium/lipid-binding plant phosphoribosyltransferase family protein: ChIP-seq (seedling), FunTFBS, motif, motif_CE, motif_DGF (seedling)
- RVE8 (AT3G09600), Homeodomain-like superfamily protein: ChIP-seq (seedling), FunTFBS, motif, motif_CE, motif_DGF (seedling)
- CYCP2;1 (AT3G21870), cyclin p2;1: ChIP-seq (seedling), FunTFBS, motif, motif_CE, motif_DGF (seedling)
- BT2 (AT3G48360), BTB and TAZ domain protein 2: ChIP-seq (seedling), FunTFBS, motif, motif_CE, motif_DGF (seedling)
- AT3G51510, uncharacterized protein: ChIP-seq (seedling), FunTFBS, motif, motif_CE, motif_DGF (seedling)
- PSRP5 (AT3G56910), plastid-specific 50S ribosomal protein 5: ChIP-seq (seedling), FunTFBS, motif, motif_CE, motif_DGF (seedling)
- AT3G56920, DHHC-type zinc finger family protein: ChIP-seq (seedling), FunTFBS, motif, motif_CE, motif_DGF (seedling)
- AT3G59670, elongation factor: ChIP-seq (seedling), FunTFBS, motif, motif_CE, motif_DGF (seedling)
- SK21 (AT3G61415), SKP1-like 21: ChIP-seq (seedling), FunTFBS, motif, motif_CE, motif_DGF (seedling)
- AT3G62590, alpha/beta-Hydrolases superfamily protein: ChIP-seq (seedling), FunTFBS, motif, motif_CE, motif_DGF (seedling)
- AT4G00840, DHHC-type zinc finger family protein: ChIP-seq (seedling), FunTFBS, motif, motif_CE, motif_DGF (seedling)
- NFC5 (AT4G29730), nucleosome/chromatin assembly factor group C5: ChIP-seq (seedling), FunTFBS, motif, motif_CE, motif_DGF (seedling)
- AT4G31310, AIG2-like (avirulence induced gene) family protein: ChIP-seq (seedling), FunTFBS, motif, motif_CE, motif_DGF (seedling)
- ABCI20 (AT5G02270), non-intrinsic ABC protein 9: ChIP-seq (seedling), FunTFBS, motif, motif_CE, motif_DGF (seedling)
- MT2B (AT5G02380), metallothionein 2B: ChIP-seq (seedling), FunTFBS, motif, motif_CE, motif_DGF (seedling)
- AT5G19930, integral membrane protein (Protein of unknown function DUF92, transmembrane): ChIP-seq (seedling), FunTFBS, motif, motif_CE, motif_DGF (seedling)
- CRY3 (AT5G24850), cryptochrome 3: ChIP-seq (seedling), FunTFBS, motif, motif_CE, motif_DGF (seedling)
- PSBO1 (AT5G66570), PS II oxygen-evolving complex 1: ChIP-seq (seedling), FunTFBS, motif, motif_CE, motif_DGF (seedling)
- AT5G67140, F-box/RNI-like superfamily protein: ChIP-seq (seedling), FunTFBS, motif, motif_CE, motif_DGF (seedling)
- AT5G42440, Protein kinase superfamily protein: ChIP-seq (seedling), FunTFBS, motif, motif_DGF (root non hair)
- AT1G15165, RING/FYVE/PHD zinc finger superfamily protein: ChIP-seq (seedling), FunTFBS, motif, motif_DGF (seed coat)
- AT1G19110, inter-alpha-trypsin inhibitor heavy chain-like protein: ChIP-seq (seedling), FunTFBS, motif, motif_DGF (seed coat)
- AT1G34630, uncharacterized protein: ChIP-seq (seedling), FunTFBS, motif, motif_DGF (seed coat)
- YCF37 (AT2G23670), homolog of Synechocystis YCF37: ChIP-seq (seedling), FunTFBS, motif, motif_DGF (seed coat)
- RD20 (AT2G33380), Caleosin-related family protein: ChIP-seq (seedling), FunTFBS, motif, motif_DGF (seed coat)
- PSBTN (AT3G21055), photosystem II subunit T: ChIP-seq (seedling), FunTFBS, motif, motif_DGF (seed coat)
- RBL (AT3G21060), Noc2p family: ChIP-seq (seedling), FunTFBS, motif, motif_DGF (seed coat)
- CYTC-2 (AT4G10040), cytochrome c-2: ChIP-seq (seedling), FunTFBS, motif, motif_DGF (seed coat)
- SRF2 (AT5G06820), STRUBBELIG-receptor family 2: ChIP-seq (seedling), FunTFBS, motif, motif_DGF (seed coat)
- CNI1 (AT5G27420), carbon/nitrogen insensitive 1: ChIP-seq (seedling), FunTFBS, motif, motif_DGF (seed coat)
- EDR1 (AT1G08720), Protein kinase superfamily protein: ChIP-seq (seedling), FunTFBS, motif, motif_DGF (seedling)
- AT1G21680, DPP6 N-terminal domain-like protein: ChIP-seq (seedling), FunTFBS, motif, motif_DGF (seedling)
- AT1G49870, myosin-2 heavy chain-like protein: ChIP-seq (seedling), FunTFBS, motif, motif_DGF (seedling)
- AT1G74780, Nodulin-like / Major Facilitator Superfamily protein: ChIP-seq (seedling), FunTFBS, motif, motif_DGF (seedling)
- AT1G78895, Reticulon family protein: ChIP-seq (seedling), FunTFBS, motif, motif_DGF (seedling)
- AT2G21300, ATP binding microtubule motor family protein: ChIP-seq (seedling), FunTFBS, motif, motif_DGF (seedling)
- AT2G24420, DNA repair ATPase-like protein: ChIP-seq (seedling), FunTFBS, motif, motif_DGF (seedling)
- CSY3 (AT2G42790), citrate synthase 3: ChIP-seq (seedling), FunTFBS, motif, motif_DGF (seedling)
- ALG3 (AT2G47760), asparagine-linked glycosylation 3: ChIP-seq (seedling), FunTFBS, motif, motif_DGF (seedling)
- PSAH-1 (AT3G16140), photosystem I subunit H-1: ChIP-seq (seedling), FunTFBS, motif, motif_DGF (seedling)
- AT3G48510, AtIII18x5-like protein: ChIP-seq (seedling), FunTFBS, motif, motif_DGF (seedling)
- NAC062 (AT3G49530), NAC domain containing protein 62: ChIP-seq (seedling), FunTFBS, motif, motif_DGF (seedling)
- AT3G51990, Protein kinase superfamily protein: ChIP-seq (seedling), FunTFBS, motif, motif_DGF (seedling)
- AT3G53640, Protein kinase superfamily protein: ChIP-seq (seedling), FunTFBS, motif, motif_DGF (seedling)
- AT3G53650, Histone superfamily protein: ChIP-seq (seedling), FunTFBS, motif, motif_DGF (seedling)
- PDIL1-3 (AT3G54960), PDI-like 1-3: ChIP-seq (seedling), FunTFBS, motif, motif_DGF (seedling)
- CRD1 (AT3G56940), dicarboxylate diiron protein, putative (Crd1): ChIP-seq (seedling), FunTFBS, motif, motif_DGF (seedling)
- RS31 (AT3G61860), RNA-binding (RRM/RBD/RNP motifs) family protein: ChIP-seq (seedling), FunTFBS, motif, motif_DGF (seedling)
- PSBQ-2 (AT4G05180), photosystem II subunit Q-2: ChIP-seq (seedling), FunTFBS, motif, motif_DGF (seedling)
- G2484-1 (AT4G17330), G2484-1 protein: ChIP-seq (seedling), FunTFBS, motif, motif_DGF (seedling)
- TIP2;2 (AT4G17340), tonoplast intrinsic protein 2;2: ChIP-seq (seedling), FunTFBS, motif, motif_DGF (seedling)
- SPHK1 (AT4G21540), sphingosine kinase 1: ChIP-seq (seedling), FunTFBS, motif, motif_DGF (seedling)
- AT4G29390, Ribosomal protein S30 family protein: ChIP-seq (seedling), FunTFBS, motif, motif_DGF (seedling)
- AT4G29400, oxidoreductase/transition metal ion-binding protein (DUF3531): ChIP-seq (seedling), FunTFBS, motif, motif_DGF (seedling)
- AT4G30780, ATP-dependent DNA helicase: ChIP-seq (seedling), FunTFBS, motif, motif_DGF (seedling)
- AT5G10745, uncharacterized protein: ChIP-seq (seedling), FunTFBS, motif, motif_DGF (seedling)
- CLE40 (AT5G12990), CLAVATA3/ESR-RELATED 40: ChIP-seq (seedling), FunTFBS, motif, motif_DGF (seedling)
- CLPB3 (AT5G15450), casein lytic proteinase B3: ChIP-seq (seedling), FunTFBS, motif, motif_DGF (seedling)
- AT5G24980, uncharacterized protein: ChIP-seq (seedling), FunTFBS, motif, motif_DGF (seedling)
- RBCS2B (AT5G38420), Ribulose bisphosphate carboxylase (small chain) family protein: ChIP-seq (seedling), FunTFBS, motif, motif_DGF (seedling)
- CRL (AT5G51020), crumpled leaf: ChIP-seq (seedling), FunTFBS, motif, motif_DGF (seedling)
- PDC2 (AT5G54960), pyruvate decarboxylase-2: ChIP-seq (seedling), FunTFBS, motif, motif_DGF (seedling)
- AT5G54970, uncharacterized protein: ChIP-seq (seedling), FunTFBS, motif, motif_DGF (seedling)
- PRIN2 (AT1G10522), Serine/Threonine-kinase: ChIP-seq (seedling), motif
- ABA3 (AT1G16540), molybdenum cofactor sulfurase (LOS5) (ABA3): ChIP-seq (seedling), motif
- CAB1 (AT1G29930), chlorophyll A/B binding protein 1: ChIP-seq (seedling), motif
- AOAT2 (AT1G70580), alanine-2-oxoglutarate aminotransferase 2: ChIP-seq (seedling), motif
- NdhL (AT1G70760), inorganic carbon transport protein-like protein: ChIP-seq (seedling), motif
- AT1G76570, Chlorophyll A-B binding family protein: ChIP-seq (seedling), motif
- AT2G05185, uncharacterized protein: ChIP-seq (seedling), motif
- AT2G31985, lipoprotein (DUF1264): ChIP-seq (seedling), motif
- AT2G37880, MIZU-KUSSEI-like protein (Protein of unknown function, DUF617): ChIP-seq (seedling), motif
- AT3G01520, Adenine nucleotide alpha hydrolases-like superfamily protein: ChIP-seq (seedling), motif
- AT3G06280, F-box associated ubiquitination effector family protein: ChIP-seq (seedling), motif
- AT3G15250, TPRXL: ChIP-seq (seedling), motif
- AT3G42150, uncharacterized protein: ChIP-seq (seedling), motif
- ZR3 (AT3G54826), Zim17-type zinc finger protein: ChIP-seq (seedling), motif
- AT3G58450, Adenine nucleotide alpha hydrolases-like superfamily protein: ChIP-seq (seedling), motif
- CRK41 (AT4G00970), cysteine-rich RLK (RECEPTOR-like protein kinase) 41: ChIP-seq (seedling), motif
- AT4G07825, uncharacterized protein: ChIP-seq (seedling), motif
- AT5G22608, uncharacterized protein: ChIP-seq (seedling), motif
- AT5G39520, hypothetical protein (DUF1997): ChIP-seq (seedling), motif
- AT5G56990, proteinase inhibitor I25, cystatin, motif protein: ChIP-seq (seedling), motif
- ERS (AT5G64050), glutamate tRNA synthetase: ChIP-seq (seedling), motif
- PSAT1 (AT1G04010), phospholipid sterol acyl transferase 1: ChIP-seq (seedling), motif, motif_CE
- AT1G12570, Glucose-methanol-choline (GMC) oxidoreductase family protein: ChIP-seq (seedling), motif, motif_CE
- AT1G60200, splicing factor PWI domain-containing protein / RNA recognition motif (RRM)-containing protein: ChIP-seq (seedling), motif, motif_CE
- VHA-A2 (AT2G21410), vacuolar proton ATPase A2: ChIP-seq (seedling), motif, motif_CE
- AT3G03160, B-cell receptor-associated-like protein: ChIP-seq (seedling), motif, motif_CE
- AT3G14067, Subtilase family protein: ChIP-seq (seedling), motif, motif_CE
- AT4G18920, histone acetyltransferase (DUF1264): ChIP-seq (seedling), motif, motif_CE
- ACS7 (AT4G26200), 1-amino-cyclopropane-1-carboxylate synthase 7: ChIP-seq (seedling), motif, motif_CE
- AT5G12940, Leucine-rich repeat (LRR) family protein: ChIP-seq (seedling), motif, motif_CE
- UBC10 (AT5G53300), ubiquitin-conjugating enzyme 10: ChIP-seq (seedling), motif, motif_CE
- ASG4 (AT1G01520), Homeodomain-like superfamily protein: ChIP-seq (seedling), motif, motif_CE, motif_DGF (seed coat)
- AT1G11380, PLAC8 family protein: ChIP-seq (seedling), motif, motif_CE, motif_DGF (seed coat)
- HAB2 (AT1G17550), homology to ABI2: ChIP-seq (seedling), motif, motif_CE, motif_DGF (seed coat)
- AT1G21770, Acyl-CoA N-acyltransferases (NAT) superfamily protein: ChIP-seq (seedling), motif, motif_CE, motif_DGF (seed coat)
- AT1G76020, Thioredoxin superfamily protein: ChIP-seq (seedling), motif, motif_CE, motif_DGF (seed coat)
- ADH1 (AT1G77120), alcohol dehydrogenase 1: ChIP-seq (seedling), motif, motif_CE, motif_DGF (seed coat)
- AT2G47710, Adenine nucleotide alpha hydrolases-like superfamily protein: ChIP-seq (seedling), motif, motif_CE, motif_DGF (seed coat)
- AT3G01820, P-loop containing nucleoside triphosphate hydrolases superfamily protein: ChIP-seq (seedling), motif, motif_CE, motif_DGF (seed coat)
- SRG3 (AT3G02040), senescence-related gene 3: ChIP-seq (seedling), motif, motif_CE, motif_DGF (seed coat)
- NCED3 (AT3G14440), nine-cis-epoxycarotenoid dioxygenase 3: ChIP-seq (seedling), motif, motif_CE, motif_DGF (seed coat)
- bZIP5 (AT3G49760), basic leucine-zipper 5: ChIP-seq (seedling), motif, motif_CE, motif_DGF (seed coat)
- ORP1C (AT4G08180), OSBP(oxysterol binding protein)-related protein 1C: ChIP-seq (seedling), motif, motif_CE, motif_DGF (seed coat)
- AT4G10910, uncharacterized protein: ChIP-seq (seedling), motif, motif_CE, motif_DGF (seed coat)
- AT4G12130, Glycine cleavage T-protein family: ChIP-seq (seedling), motif, motif_CE, motif_DGF (seed coat)
- AT4G16490, ARM repeat superfamily protein: ChIP-seq (seedling), motif, motif_CE, motif_DGF (seed coat)
- AT4G16500, Cystatin/monellin superfamily protein: ChIP-seq (seedling), motif, motif_CE, motif_DGF (seed coat)
- AT5G15500, Ankyrin repeat family protein: ChIP-seq (seedling), motif, motif_CE, motif_DGF (seed coat)
- KIN2 (AT5G15970), stress-responsive protein (KIN2) / stress-induced protein (KIN2) / cold-responsive protein (COR6.6) / cold-regulated protein (COR6.6): ChIP-seq (seedling), motif, motif_CE, motif_DGF (seed coat)
- NAC089 (AT5G22290), NAC domain containing protein 89: ChIP-seq (seedling), motif, motif_CE, motif_DGF (seed coat)
- AT5G51110, Transcriptional coactivator/pterin dehydratase: ChIP-seq (seedling), motif, motif_CE, motif_DGF (seed coat)
- AT5G66755, tRNA-Glu: ChIP-seq (seedling), motif, motif_CE, motif_DGF (seed coat)
- ORA59 (AT1G06160), octadecanoid-responsive AP2/ERF 59: ChIP-seq (seedling), motif, motif_CE, motif_DGF (seedling)
- AT1G67700, multidrug resistance protein: ChIP-seq (seedling), motif, motif_CE, motif_DGF (seedling)
- AT1G67880, beta-1,4-N-acetylglucosaminyltransferase family protein: ChIP-seq (seedling), motif, motif_CE, motif_DGF (seedling)
- AT2G37470, Histone superfamily protein: ChIP-seq (seedling), motif, motif_CE, motif_DGF (seedling)
- M10 (AT2G41280), late embryogenesis abundant protein (M10) / LEA protein M10: ChIP-seq (seedling), motif, motif_CE, motif_DGF (seedling)
- AT2G45590, Protein kinase superfamily protein: ChIP-seq (seedling), motif, motif_CE, motif_DGF (seedling)
- AT3G01570, Oleosin family protein: ChIP-seq (seedling), motif, motif_CE, motif_DGF (seedling)
- PEX12 (AT3G04460), peroxin-12: ChIP-seq (seedling), motif, motif_CE, motif_DGF (seedling)
- AT3G15280, uncharacterized protein: ChIP-seq (seedling), motif, motif_CE, motif_DGF (seedling)
- AT3G15290, 3-hydroxyacyl-CoA dehydrogenase family protein: ChIP-seq (seedling), motif, motif_CE, motif_DGF (seedling)
- AT3G15357, phosphopantothenoylcysteine decarboxylase subunit: ChIP-seq (seedling), motif, motif_CE, motif_DGF (seedling)
- HCF107 (AT3G17040), high chlorophyll fluorescent 107: ChIP-seq (seedling), motif, motif_CE, motif_DGF (seedling)
- AT3G17520, Late embryogenesis abundant protein (LEA) family protein: ChIP-seq (seedling), motif, motif_CE, motif_DGF (seedling)
- WNK6 (AT3G18750), with no lysine (K) kinase 6: ChIP-seq (seedling), motif, motif_CE, motif_DGF (seedling)
- AT3G58980, F-box family protein: ChIP-seq (seedling), motif, motif_CE, motif_DGF (seedling)
- SPHK2 (AT4G21534), Diacylglycerol kinase family protein: ChIP-seq (seedling), motif, motif_CE, motif_DGF (seedling)
- AT4G36600, Late embryogenesis abundant (LEA) protein: ChIP-seq (seedling), motif, motif_CE, motif_DGF (seedling)
- AT4G36980, CLK4-associating serine/arginine-rich protein: ChIP-seq (seedling), motif, motif_CE, motif_DGF (seedling)
- SNRK2.7 (AT4G40010), SNF1-related protein kinase 2.7: ChIP-seq (seedling), motif, motif_CE, motif_DGF (seedling)
- AT5G01881, uncharacterized protein: ChIP-seq (seedling), motif, motif_CE, motif_DGF (seedling)
- AT5G02430, Transducin/WD40 repeat-like superfamily protein: ChIP-seq (seedling), motif, motif_CE, motif_DGF (seedling)
- AT5G07090, Ribosomal protein S4 (RPS4A) family protein: ChIP-seq (seedling), motif, motif_CE, motif_DGF (seedling)
- TOM5 (AT5G08040), mitochondrial import receptor subunit TOM5-like protein: ChIP-seq (seedling), motif, motif_CE, motif_DGF (seedling)
- DHAR3 (AT5G16710), dehydroascorbate reductase 1: ChIP-seq (seedling), motif, motif_CE, motif_DGF (seedling)
- PAA2 (AT5G21930), uncharacterized protein: ChIP-seq (seedling), motif, motif_CE, motif_DGF (seedling)
- RBCS3B (AT5G38410), Ribulose bisphosphate carboxylase (small chain) family protein: ChIP-seq (seedling), motif, motif_CE, motif_DGF (seedling)
- AT5G61190, putative endonuclease or glycosyl hydrolase with C2H2-type zinc finger domain-containing protein: ChIP-seq (seedling), motif, motif_CE, motif_DGF (seedling)
- AT2G01720, Ribophorin I: ChIP-seq (seedling), motif, motif_DGF (root non hair)
- CYP705A19 (AT3G20100), cytochrome P450, family 705, subfamily A, polypeptide 19: ChIP-seq (seedling), motif, motif_DGF (root non hair)
- ACYB-2 (AT4G25570), Cytochrome b561/ferric reductase transmembrane protein family: ChIP-seq (seedling), motif, motif_DGF (root non hair)
- AT5G52980, ER-based factor for assembly of V-ATPase: ChIP-seq (seedling), motif, motif_DGF (root non hair)
- AT1G10530, D-ribose-binding periplasmic protein: ChIP-seq (seedling), motif, motif_DGF (root)
- AT1G18310, glycosyl hydrolase family 81 protein: ChIP-seq (seedling), motif, motif_DGF (seed coat)
- AT1G18320, Mitochondrial import inner membrane translocase subunit Tim17/Tim22/Tim23 family protein: ChIP-seq (seedling), motif, motif_DGF (seed coat)
- AT1G18773, acyl thioesterase-like protein: ChIP-seq (seedling), motif, motif_DGF (seed coat)
- AT1G23070, organic solute transporter ostalpha protein (DUF300): ChIP-seq (seedling), motif, motif_DGF (seed coat)
- AT1G27000, GRIP/coiled-coil protein, putative (DUF1664): ChIP-seq (seedling), motif, motif_DGF (seed coat)
- MKK10 (AT1G32320), MAP kinase kinase 10: ChIP-seq (seedling), motif, motif_DGF (seed coat)
- AT1G34420, leucine-rich repeat transmembrane protein kinase family protein: ChIP-seq (seedling), motif, motif_DGF (seed coat)
- AT1G50270, Pentatricopeptide repeat (PPR) superfamily protein: ChIP-seq (seedling), motif, motif_DGF (seed coat)
- AT1G52347, ncRNA: ChIP-seq (seedling), motif, motif_DGF (seed coat)
- AT1G53025, Ubiquitin-conjugating enzyme family protein: ChIP-seq (seedling), motif, motif_DGF (seed coat)
- AT1G63290, Aldolase-type TIM barrel family protein: ChIP-seq (seedling), motif, motif_DGF (seed coat)
- AT2G01920, ENTH/VHS/GAT family protein: ChIP-seq (seedling), motif, motif_DGF (seed coat)
- AT2G33630, NAD(P)-binding Rossmann-fold superfamily protein: ChIP-seq (seedling), motif, motif_DGF (seed coat)
- AT2G33640, DHHC-type zinc finger family protein: ChIP-seq (seedling), motif, motif_DGF (seed coat)
- AT2G46290, Transducin/WD40 repeat-like superfamily protein: ChIP-seq (seedling), motif, motif_DGF (seed coat)
- DUF6 (AT2G47230), agenet domain protein (DOMAIN OF UNKNOWN FUNCTION 724 6): ChIP-seq (seedling), motif, motif_DGF (seed coat)
- CPA (AT3G05520), Subunits of heterodimeric actin filament capping protein Capz superfamily: ChIP-seq (seedling), motif, motif_DGF (seed coat)
- AT3G08780, BRISC complex subunit Abro1-like protein: ChIP-seq (seedling), motif, motif_DGF (seed coat)
- AT3G08790, ENTH/VHS/GAT family protein: ChIP-seq (seedling), motif, motif_DGF (seed coat)
- PRA8 (AT3G13720), PRA1 (Prenylated rab acceptor) family protein: ChIP-seq (seedling), motif, motif_DGF (seed coat)
- MPK5 (AT4G11330), MAP kinase 5: ChIP-seq (seedling), motif, motif_DGF (seed coat)
- CYCT1;2 (AT4G19560), Cyclin family protein: ChIP-seq (seedling), motif, motif_DGF (seed coat)
- AT5G03495, RNA-binding (RRM/RBD/RNP motifs) family protein: ChIP-seq (seedling), motif, motif_DGF (seed coat)
- PHB5 (AT5G14300), prohibitin 5: ChIP-seq (seedling), motif, motif_DGF (seed coat)
- AT5G17460, glutamyl-tRNA (Gln) amidotransferase subunit C: ChIP-seq (seedling), motif, motif_DGF (seed coat)
- AT5G23890, GPI-anchored adhesin-like protein: ChIP-seq (seedling), motif, motif_DGF (seed coat)
- AT5G63380, AMP-dependent synthetase and ligase family protein: ChIP-seq (seedling), motif, motif_DGF (seed coat)
- AT1G08210, Eukaryotic aspartyl protease family protein: ChIP-seq (seedling), motif, motif_DGF (seedling)
- UP6 (AT1G16730), uncharacterized protein: ChIP-seq (seedling), motif, motif_DGF (seedling)
- AT1G16740, Ribosomal protein L20: ChIP-seq (seedling), motif, motif_DGF (seedling)
- AT1G16790, ribosomal protein-like protein: ChIP-seq (seedling), motif, motif_DGF (seedling)
- GER2 (AT1G17890), NAD(P)-binding Rossmann-fold superfamily protein: ChIP-seq (seedling), motif, motif_DGF (seedling)
- SAT32 (AT1G27760), interferon-related developmental regulator family protein / IFRD protein family: ChIP-seq (seedling), motif, motif_DGF (seedling)
- AT1G30660, nucleic acid binding protein: ChIP-seq (seedling), motif, motif_DGF (seedling)
- AT1G61790, Oligosaccharyltransferase complex/magnesium transporter family protein: ChIP-seq (seedling), motif, motif_DGF (seedling)
- AT1G68680, SH3/FCH domain protein: ChIP-seq (seedling), motif, motif_DGF (seedling)
- SUC1 (AT1G71880), sucrose-proton symporter 1: ChIP-seq (seedling), motif, motif_DGF (seedling)
- SUC5 (AT1G71890), Major facilitator superfamily protein: ChIP-seq (seedling), motif, motif_DGF (seedling)
- ORA47 (AT1G74930), Integrase-type DNA-binding superfamily protein: ChIP-seq (seedling), motif, motif_DGF (seedling)
- AT1G75200, flavodoxin family protein / radical SAM domain-containing protein: ChIP-seq (seedling), motif, motif_DGF (seedling)
- AT1G78995, uncharacterized protein: ChIP-seq (seedling), motif, motif_DGF (seedling)
- EMB1135 (AT1G79350), RING/FYVE/PHD zinc finger superfamily protein: ChIP-seq (seedling), motif, motif_DGF (seedling)
- TAF14 (AT2G18000), TBP-associated factor 14: ChIP-seq (seedling), motif, motif_DGF (seedling)
- AT2G18740, Small nuclear ribonucleoprotein family protein: ChIP-seq (seedling), motif, motif_DGF (seedling)
- PSAE-2 (AT2G20260), photosystem I subunit E-2: ChIP-seq (seedling), motif, motif_DGF (seedling)
- AT2G37240, Thioredoxin superfamily protein: ChIP-seq (seedling), motif, motif_DGF (seedling)
- ADK (AT2G37250), adenosine kinase: ChIP-seq (seedling), motif, motif_DGF (seedling)
- MLO12 (AT2G39200), Seven transmembrane MLO family protein: ChIP-seq (seedling), motif, motif_DGF (seedling)
- AT2G40860, protein kinase family protein / protein phosphatase 2C (PP2C) family protein: ChIP-seq (seedling), motif, motif_DGF (seedling)
- SDR5 (AT2G47140), NAD(P)-binding Rossmann-fold superfamily protein: ChIP-seq (seedling), motif, motif_DGF (seedling)
- AT2G47390, Prolyl oligopeptidase family protein: ChIP-seq (seedling), motif, motif_DGF (seedling)
- AT3G05700, Drought-responsive family protein: ChIP-seq (seedling), motif, motif_DGF (seedling)
- SYP43 (AT3G05710), syntaxin of plants 43: ChIP-seq (seedling), motif, motif_DGF (seedling)
- ANT1 (AT3G11900), aromatic and neutral transporter 1: ChIP-seq (seedling), motif, motif_DGF (seedling)
- AT3G22670, Pentatricopeptide repeat (PPR) superfamily protein: ChIP-seq (seedling), motif, motif_DGF (seedling)
- Tic22-III (AT3G23710), Tic22-like family protein: ChIP-seq (seedling), motif, motif_DGF (seedling)
- PHS1 (AT3G29320), Glycosyl transferase, family 35: ChIP-seq (seedling), motif, motif_DGF (seedling)
- AT3G42860, zinc knuckle (CCHC-type) family protein: ChIP-seq (seedling), motif, motif_DGF (seedling)
- ACT12 (AT3G46520), actin-12: ChIP-seq (seedling), motif, motif_DGF (seedling)
- AT3G47010, Glycosyl hydrolase family protein: ChIP-seq (seedling), motif, motif_DGF (seedling)
- AT3G47020, F-box and associated interaction domains-containing protein: ChIP-seq (seedling), motif, motif_DGF (seedling)
- AT3G48820, Glycosyltransferase family 29 (sialyltransferase) family protein: ChIP-seq (seedling), motif, motif_DGF (seedling)
- AT3G52220, leukocyte immunoglobulin-like receptor family A protein: ChIP-seq (seedling), motif, motif_DGF (seedling)
- AT3G57570, ARM repeat superfamily protein: ChIP-seq (seedling), motif, motif_DGF (seedling)
- AT3G63480, ATP binding microtubule motor family protein: ChIP-seq (seedling), motif, motif_DGF (seedling)
- EMB3126 (AT3G63490), Ribosomal protein L1p/L10e family: ChIP-seq (seedling), motif, motif_DGF (seedling)
- AT4G09500, UDP-Glycosyltransferase superfamily protein: ChIP-seq (seedling), motif, motif_DGF (seedling)
- ATK1 (AT4G21270), kinesin 1: ChIP-seq (seedling), motif, motif_DGF (seedling)
- PSBQA (AT4G21280), photosystem II subunit QA: ChIP-seq (seedling), motif, motif_DGF (seedling)
- AT4G27350, membrane lipoprotein lipid attachment site-like protein, putative (DUF1223): ChIP-seq (seedling), motif, motif_DGF (seedling)
- AT5G02570, Histone superfamily protein: ChIP-seq (seedling), motif, motif_DGF (seedling)
- AT5G02860, Pentatricopeptide repeat (PPR) superfamily protein: ChIP-seq (seedling), motif, motif_DGF (seedling)
- ABCF2 (AT5G09930), ABC transporter family protein: ChIP-seq (seedling), motif, motif_DGF (seedling)
- RGP2 (AT5G15650), reversibly glycosylated polypeptide 2: ChIP-seq (seedling), motif, motif_DGF (seedling)
- AT5G18920, Cox19-like CHCH family protein: ChIP-seq (seedling), motif, motif_DGF (seedling)
- AT5G19860, transmembrane protein, putative (Protein of unknown function, DUF538): ChIP-seq (seedling), motif, motif_DGF (seedling)
- AT5G22730, F-box/RNI-like/FBD-like domains-containing protein: ChIP-seq (seedling), motif, motif_DGF (seedling)
- AT5G25240, stress induced protein: ChIP-seq (seedling), motif, motif_DGF (seedling)
- AT5G26200, Mitochondrial substrate carrier family protein: ChIP-seq (seedling), motif, motif_DGF (seedling)
- AT5G43100, Eukaryotic aspartyl protease family protein: ChIP-seq (seedling), motif, motif_DGF (seedling)
- GAUT4 (AT5G47780), galacturonosyltransferase 4: ChIP-seq (seedling), motif, motif_DGF (seedling)
- Cpn60beta3 (AT5G56500), TCP-1/cpn60 chaperonin family protein: ChIP-seq (seedling), motif, motif_DGF (seedling)
- PRF3 (AT5G56600), profilin: ChIP-seq (seedling), motif, motif_DGF (seedling)
- AT5G63700, zinc ion binding / DNA binding protein: ChIP-seq (seedling), motif, motif_DGF (seedling)
- AT5G64710, Putative endonuclease or glycosyl hydrolase: ChIP-seq (seedling), motif, motif_DGF (seedling)
- AT5G65300, uncharacterized protein: ChIP-seq (seedling), motif, motif_DGF (seedling)
- DAR6 (AT5G66620), DA1-related protein 6: ChIP-seq (seedling), motif, motif_DGF (seedling)

Regulator gene: AT1G49720, abscisic acid responsive element-binding factor 1
